Organism: Drosophila melanogaster

Receptors in cell-cell communication lists:
1. [this ligand]: listed by FlyPhoneDB2; other; high rank; annotation
2. CG9095: listed by FlyPhoneDB2; other; moderate rank; prediction
3. Mct1: listed by FlyPhoneDB2; other; moderate rank; prediction

Ligand: Bsg